ROS1 (c-ros oncogene 1 , receptor tyrosine kinase)
Signalling relations curated in SPIKE. Organism: Homo sapiens.

Member of: RTKs (family)
Interacts with: PTPN1 [PMID 17416557]; PTPN6 [PMID 17416557]